DNAJC11: pathway-derived functional interactions
Reactome functional interaction network. Organism: Homo sapiens.

- DNAJC11 is functionally linked, without direction, to [same complex, shared input] APOO, APOOL, CHCHD3, CHCHD6, HSPA9, IMMT, MICOS10, MICOS13, MTX1, MTX2, SAMM50, TMEM11.